Pathway: L-homocysteine biosynthesis
Organism: Cupriavidus pinatubonensis (strain JMP 134 / LMG 1197) (Cupriavidus necator (strain JMP 134))

Class: Amino-acid biosynthesis

Sub-pathway: L-homocysteine from S-adenosyl-L-homocysteine
Step 1 of 1: Adenosylhomocysteinase, gene ahcY (Reut_A0213), UniProt Q476T8, EC 3.13.2.1
  S-adenosyl-L-homocysteine + H2O = L-homocysteine + adenosine [RHEA:21708]
  Cofactors: NAD(+)
  Location: Cytoplasm
  Evidence for the pathway: by sequence model
